Pathway figure: Main modules involved in the butyrate metabolic pathway (ko00650)
Paper: Gut Metagenome Reveals the Microbiome Signatures in Tibetan and Black Pigs. Xue Bai, et al. Animals (Basel). 2025 Mar;15(5). PMC11899681, F8

Caption: Schematic diagram of the main modules involved in the butyrate metabolic pathway (ko00650). Red indicates significantly higher relative abundance in Tibetan pigs, and green indicates significantly higher abundance in black pigs. Arrows in the figure represent molecular interactions or relationships; circles represent compounds, DNA, and other molecules; rectangles represent gene products (proteins, RNA); and rounded rectangles represent signal pathways
